Tbk1: innate immunity interactions
Curated in InnateDB. Organism: Mus musculus.

- Dok3 physically associates with Tbk1 (physical association). coimmunoprecipitation, macrophage, bone marrow, PMID 24929003
- Eed physically associates with Tbk1 (physical association). coimmunoprecipitation, stem cell, embryo, PMID 24457600